AMP biosynthesis via salvage pathway in Staphylococcus aureus (strain USA300 / TCH1516)

Class: Purine metabolism

Sub-pathway: AMP from adenine
Step 1 of 1: Adenine phosphoribosyltransferase, gene apt (USA300HOU_1633), UniProt A8Z2G2, EC 2.4.2.7
  AMP + diphosphate = 5-phospho-alpha-D-ribose 1-diphosphate + adenine [RHEA:16609]
  Location: Cytoplasm
  Evidence for the pathway: by sequence model
